ModelSEED biochemistry: compounds

guadinomine B (cpd35884): formula C20H38N8O7, charge 0, mass 502.57; SMILES CC(C)[C@H](NC(=O)[C@H](C)NC(=O)[C@@H](N)[C@@H]([NH3+])CC[C@@H](O)[C@@H](O)CC1CN(C(N)=O)C(N)=N1)C(=O)[O-]; InChIKey YLQGBTCZCVMFGN-DUHXVTABSA-N; MetaCyc CPD-18226; reaction: O2 + 2-Oxoglutarate + 6-dehydroguadinomine B => CO2 + Succinate + guadinomine B (rxn47179)
armillarate (cpd35885): formula C23H27O7, charge -1, mass 415.462; SMILES Cc1cc(O)cc(O)c1C(=O)O[C@@H]1C[C@]2(C)[C@H]3CC(C)(C)C[C@H]3C=C(C(=O)[O-])[C@]12O; InChIKey AOCKXACXCVTXBB-NJHYUGCKSA-M; synonyms armillaric acid; MetaCyc CPD-20181
quercetin 3-O-rhamnosyl(1->2)glucoside-7-O-rhamnoside (cpd35886): formula C33H40O21, charge 0, mass 772.666; SMILES C[C@@H]1O[C@H](Oc2cc(O)c3c(=O)c(O[C@@H]4O[C@H](CO)[C@@H](O)[C@H](O)[C@H]4O[C@@H]4O[C@H](CO)[C@@H](O)[C@H](O)[C@H]4O)c(-c4ccc(O)c(O)c4)oc3c2)[C@H](O)[C@H](O)[C@H]1O; InChIKey CAXLTZYEJPQCKD-WHBTYZLHSA-N; synonyms quercetin 3-O-glucosyl-(1->2)-glucoside-7-O-rhamnoside; quercetin 3-O-sophoroside-7-O-rhamnoside; MetaCyc CPD-15021; reaction: UDP-L-rhamnose + QUOSP <=> UDP + quercetin 3-O-rhamnosyl(1->2)glucoside-7-O-rhamnoside (rxn46062)
pseudomonic acid D (cpd35887): formula C26H41O9, charge -1, mass 497.604; SMILES C/C(=C\C(=O)OCCCC/C=C/CCC(=O)[O-])C[C@@H]1OC[C@H](CC2OC2[C@@H](C)[C@H](C)O)[C@@H](O)[C@H]1O; InChIKey RJGJFSVDQPCELW-QVNNGOGKSA-M; synonyms pseudomonate D; MetaCyc CPD-21449
beta-onocerin (cpd35890): formula C30H50O2, charge 0, mass 442.724; SMILES CC1=C(CCC2=C(C)CC[C@H]3C(C)(C)[C@@H](O)CC[C@]23C)[C@@]2(C)CC[C@H](O)C(C)(C)[C@@H]2CC1; InChIKey CNHOGQMRRDHYGI-NJCGARBWSA-N; MetaCyc CPD-20476
2,5,7-trihydroxy-3-(3,7-dimethylocta-1,6-dien-3-yl)naphthalene-1,4-dione (cpd35891): formula C20H21O5, charge -1, mass 342.391; SMILES C=CC(C)(CCC=C(C)C)C1C(=O)C(=O)c2cc([O-])cc(O)c2C1=O; InChIKey VHKSKAYDERGHSI-UHFFFAOYSA-M; synonyms 3-linalylflaviolin; MetaCyc CPD-16656; reaction: Geranyldiphosphate + Flaviolin <=> PPi + 2,5,7-trihydroxy-3-(3,7-dimethylocta-1,6-dien-3-yl)naphthalene-1,4-dione (rxn48521)
2-(4-sulfophenyl)decane (cpd35893): formula C16H25O3S, charge -1, mass 297.432; SMILES CCCCCCCCC(C)c1ccc(S(=O)(=O)[O-])cc1; InChIKey CKICALMPWLOSSS-UHFFFAOYSA-M; synonyms 4-(decan-2-yl)benzenesulfonic acid; 4-decan-2-ylbenzenesulfonic acid; MetaCyc CPD-16869
1-(5'-phospho-beta-D-ribofuranosyl)barbiturate (cpd35894): formula C9H11N2O10P, charge -2, mass 338.167; SMILES O=c1cc(O)[nH]c(=O)n1[C@@H]1O[C@@H](COP(=O)([O-])[O-])[C@H](O)[C@H]1O; InChIKey KKXSPOMSZXMGKH-YHSFNTFWSA-L; MetaCyc CPD-19177
2'-deoxycytidine 3'-monophosphate (cpd35895): formula C9H12N3O7P, charge -2, mass 305.183; SMILES Nc1ccn([C@H]2C[C@H](OP(=O)([O-])[O-])[C@@H](CO)O2)c(=O)n1; InChIKey FVSAHFFHPOLBLL-SHYZEUOFSA-L; MetaCyc CPD-15392; reaction: H2O + 2'-deoxycytidine 3'-monophosphate => Phosphate + Deoxycytidine (rxn47315)
bilirubin-XIII alpha (cpd35896): formula C33H34N4O6, charge -2, mass 582.655; SMILES C=CC1=C(C)C(=O)N/C1=C\c1[nH]c(Cc2[nH]c(/C=C3\NC(=O)C(C)=C3C=C)c(C)c2CCC(=O)[O-])c(CCC(=O)[O-])c1C; InChIKey SJDJRWBCNPRKRW-IFADSCNNSA-L; MetaCyc CPD-20934
alphaMG6P (cpd35902): formula C7H13O9P, charge -2, mass 272.148; SMILES CO[C@H]1O[C@H](COP(=O)([O-])[O-])[C@@H](O)[C@H](O)[C@H]1O; InChIKey RXYNVAYAPLNZFK-ZFYZTMLRSA-L; synonyms methyl alpha-D-glucopyranoside 6-phosphate; methyl alpha-D-glucoside 6-phosphate; MetaCyc CPD-16619
(2R,3S,4R)-leucocyanidin (cpd35903): formula C15H14O7, charge 0, mass 306.271; SMILES Oc1cc(O)c2c(c1)O[C@H](c1ccc(O)c(O)c1)[C@@H](O)[C@@H]2O; InChIKey SBZWTSHAFILOTE-QLFBSQMISA-N; synonyms 2,3-trans-3,4-trans-leucocyanidin; MetaCyc CPD-19095
enduracidin (cpd35906): formula C106H135Cl3N26O31, charge 0; SMILES CC(C)CCCC/C=C/C=C\C(=O)NC1C(=O)NC2C(=O)NC(c3ccc(O)cc3)C(=O)NC(CCC[NH3+])C(=O)NC(C(C)O)C(=O)NC(c3ccc(O)cc3)C(=O)NC(c3ccc(O)cc3)C(=O)NC(C(C)O)C(=O)NC(CCCNC(N)=O)C(=O)NC(CC3CNC(N)=[NH+]3)C(=O)NC(c3ccc(O)c(Cl)c3)C(=O)NC(CO)C(=O)NC(c3cc(Cl)c([O-])c(Cl)c3)C(=O)NCC(=O)NC(CC3CNC(N)N3)C(=O)NC(C)C(=O)NC(c3ccc(O)cc3)C(=O)OC2C1C(=O)[O-]; InChIKey AHVMBWOYNNJENM-VBZZJEHLSA-N; MetaCyc CPD0-2603
pyoverdine biosynthetic intermediate (cpd35907): formula C13H14N4O3R, charge 1; SMILES *NC(=O)[C@@H]1CC[NH+]=C2C(=N)Cc3cc(O)c(O)cc3N21; MetaCyc CPD-18043; reaction: H2O + myristoylated pyoverdine intermediate <=> H+ + Myristic acid + pyoverdine biosynthetic intermediate (rxn40989)
4-methylpiperidine (cpd35909): formula C6H14N, charge 1, mass 99.175; SMILES CC1CC[NH2+]CC1; InChIKey UZOFELREXGAFOI-UHFFFAOYSA-O; synonyms 4-pipecoline; gamma-pipecoline; MetaCyc CPD-19596
Z-but-2-ene (cpd35910): formula C4H8, charge 0, mass 56.107; SMILES C/C=C\C; InChIKey IAQRGUVFOMOMEM-ARJAWSKDSA-N; synonyms cis-2-butene; cis-but-2-ene; MetaCyc CPD-19045
2-phenylethyl beta-D-thiogalactopyranoside (cpd35911): formula C14H20O5S, charge 0, mass 300.369; SMILES OC[C@H]1O[C@H](SCCc2ccccc2)[C@H](O)[C@@H](O)[C@H]1O; InChIKey ZNAMMSOYKPMPGC-MBJXGIAVSA-N; synonyms PETG; phenylethyl beta-D-thiogalactoside; MetaCyc CPD-18165
2-(2,8-dihydroxytridecyl)-6-oxopyran-4-olate (cpd35912): formula C18H30O5, charge 0, mass 325.424; SMILES CCCCCC(O)CCCCCC(O)Cc1cc(=O)cc(O)o1; InChIKey SJDYZUNAUQJKQL-UHFFFAOYSA-N; MetaCyc CPD-17646; reaction: NADP + 2-(2,8-dihydroxytridecyl)-6-oxopyran-4-olate <=> NADPH + H+ + 2-(8-hydroxy-2-oxotridecyl)-6-oxopyran-4-olate (rxn43125)
C75 dolichol phosphate (cpd35914): formula C75H123O4P, charge -2, mass 1119.768; SMILES CC(C)=CCC/C(C)=C/CC/C(C)=C/CC/C(C)=C\CC/C(C)=C\CC/C(C)=C\CC/C(C)=C\CC/C(C)=C\CC/C(C)=C\CC/C(C)=C\CC/C(C)=C\CC/C(C)=C\CC/C(C)=C\CC/C(C)=C\CCC(C)CCOP(=O)([O-])[O-]; InChIKey PIXKESXHOZRUOX-QETGZKJGSA-L; synonyms dolichol-15 phosphate; MetaCyc CPD-17834
3,5-dodecadienoyl-CoA (cpd35916): MetaCyc CPD0-2626
5 alpha-carboxystrictosidine (cpd35918): formula C28H34N2O11, charge 0, mass 574.583; SMILES C=C[C@H]1[C@H](O[C@H]2O[C@@H](CO)[C@H](O)[C@@H](O)[C@@H]2O)OC=C(C(=O)OC)[C@H]1C[C@@H]1[NH2+]C(C(=O)[O-])Cc2c1[nH]c1ccccc21; InChIKey LHKZIVMTXZLOTP-QBWOMJSBSA-N; MetaCyc CPD-19534
3-methoxy-4-methyl-triacontane-9,11-diol (cpd35922): formula C32H66O3, charge 0, mass 498.872; SMILES CCCCCCCCCCCCCCCCCCC[C@@H](O)C[C@H](O)CCCC[C@H](C)[C@@H](CC)OC; InChIKey LMPCWEJSURZPHA-SYEZAVJTSA-N; synonyms C32-phthiocerol A; MetaCyc CPD-18580; reaction: S-Adenosyl-L-methionine + 4-methyl-triacontane-3,9,11-triol <=> S-Adenosyl-homocysteine + H+ + 3-methoxy-4-methyl-triacontane-9,11-diol (rxn46474)
illudin E (cpd35923): formula C15H22O2, charge 0, mass 234.338; SMILES C[C@H]1C(=O)C2=C(CC(C)(C)C2)[C@](C)(O)C12CC2; InChIKey DNFFXGIQBVWGGT-XPTSAGLGSA-N; MetaCyc CPD-20149
aldehydo-D-fucose (cpd35924): formula C6H12O5, charge 0, mass 164.158; SMILES C[C@@H](O)[C@H](O)[C@H](O)[C@@H](O)C=O; InChIKey PNNNRSAQSRJVSB-DPYQTVNSSA-N; MetaCyc CPD-15618
N-[(2S)-3-{[(2E)-4-amino-4-oxobut-2-enoyl]amino}-2-methylpropanoyl]-L-isoleucine (cpd35925): formula C13H22N4O5, charge 0, mass 314.341; SMILES CC[C@H](C)[C@H](NC(=O)[C@@H]([NH3+])CNC(=O)/C=C/C(N)=O)C(=O)[O-]; InChIKey WSFQKSIBZODGPB-RWWNVWANSA-N; synonyms (2S,3S)-2-{[(2S)-3-{[(2E)-4-amino-4-oxobut-2-enoyl]amino}-2-azaniumylpropanoyl]amino}-3-methylpentanoate; dapdiamide B; MetaCyc CPD-17540; ChEBI 84321; reaction: ATP + L-Isoleucine + 3-{[(2E)-4-amino-4-oxobut-2-enoyl]amino}-L-alanine <=> ADP + Phosphate + H+ + N-[(2S)-3-{[(2E)-4-amino-4-oxobut-2-enoyl]amino}-2-methylpropanoyl]-L-isoleucine (rxn41705)
tunicamycin A2 (cpd35926): formula C37H60N4O16, charge 0, mass 816.898; SMILES CCCCCCCCCCC/C=C/C(=O)N[C@H]1[C@H](O[C@H]2O[C@H](CO)[C@@H](O)[C@H](O)[C@H]2NC(C)=O)O[C@H](CC(O)[C@H]2O[C@@H](n3ccc(=O)[nH]c3=O)[C@H](O)[C@@H]2O)[C@H](O)[C@@H]1O; InChIKey MMDMXWRRAOLMDC-FJOLJOEOSA-N; MetaCyc CPD-19368
aldehydo-L-mannose (cpd35929): formula C6H12O6, charge 0, mass 180.157; SMILES O=C[C@H](O)[C@H](O)[C@@H](O)[C@@H](O)CO; InChIKey GZCGUPFRVQAUEE-BXKVDMCESA-N; synonyms L-mannose; MetaCyc CPD-15383, L-mannose
(10bR,4aS)-buphanisine (cpd35932): formula C17H20NO3, charge 1, mass 285.342; SMILES CO[C@@H]1C=C[C@]23CC[NH+](Cc4cc5c(cc42)OCO5)[C@H]3C1; InChIKey HATSAIPBKRRCME-DQYPLSBCSA-O; MetaCyc CPD-19448
ochrobactin A (cpd35934): formula C36H57N4O13, charge -3, mass 753.865; SMILES CCCCC/C=C/C(=O)N(O)CCCC[C@H](NC(=O)CC(O)(CC(=O)N[C@@H](CCCCN(O)C(=O)/C=C/CCCCCCC)C(=O)[O-])C(=O)[O-])C(=O)[O-]; InChIKey DZQMGSXAKUPXFS-APDVADQVSA-K; MetaCyc CPD-21039
3-methoxy-4-methyldotriacontane-9,11-diol (cpd35937): formula C34H70O3, charge 0, mass 526.925; SMILES CCCCCCCCCCCCCCCCCCCCC[C@@H](O)C[C@H](O)CCCC[C@H](C)[C@@H](CC)OC; InChIKey IVPFDOZWCWTFPQ-KRFMAMIKSA-N; synonyms C34-phthiocerol A; MetaCyc CPD-18633; reaction: S-Adenosyl-L-methionine + 4-methyldotriacontane-3,9,11-triol <=> S-Adenosyl-homocysteine + H+ + 3-methoxy-4-methyldotriacontane-9,11-diol (rxn45476)
2,2'-piperazine-1,4-diylbisethanesulfonate (cpd35938): formula C8H17N2O6S2, charge -1, mass 300.344; SMILES O=S(=O)([O-])CCN1CC[NH+](CCS(=O)(=O)[O-])CC1; InChIKey IHPYMWDTONKSCO-UHFFFAOYSA-M; synonyms 2,2'-piperazine-1,4-diyldiethanesulfonate; MetaCyc CPD-19809
Asp-Glu (cpd35939): formula C9H12N2O7, charge -2, mass 260.203; SMILES [NH3+][C@@H](CC(=O)[O-])C(=O)N[C@@H](CCC(=O)[O-])C(=O)[O-]; InChIKey CKAJHWFHHFSCDT-WHFBIAKZSA-L; synonyms L-aspartyl-L-glutamate; MetaCyc CPD-20353
pelargonidin 3-sambubioside-5-glucoside (cpd35940): formula C32H38O19, charge 0, mass 726.641; SMILES [O-]c1cc(O[C@@H]2O[C@H](CO)[C@@H](O)[C@H](O)[C@H]2O)c2cc(O[C@@H]3O[C@H](CO)[C@@H](O)[C@H](O)[C@H]3O[C@@H]3OC[C@@H](O)[C@H](O)[C@H]3O)c(-c3ccc(O)cc3)[o+]c2c1; InChIKey NNEATHLRLZWIRN-MRBLLYQQSA-N; synonyms pelargonidin 5-O-beta-D-glucoside 3-O-beta-D-sambubioside; MetaCyc CPD-18093; reaction: UDP-glucose + pelargonidin 3-O-[2"-O-(xylosyl)] glucoside => UDP + H+ + pelargonidin 3-sambubioside-5-glucoside (rxn42159)
C27-mycolipanoyl-adenylate (cpd35941): formula C37H65N5O8P, charge -1, mass 738.923; SMILES CCCCCCCCCCCCCCCCCCC(C)CC(C)CC(C)C(=O)OP(=O)([O-])OC[C@H]1O[C@@H](n2cnc3c(N)ncnc32)[C@H](O)[C@@H]1O; InChIKey IZJUQXNJWRBIIE-VBBCARBSSA-M; MetaCyc CPD-18667
4-pyridinecarbothioamide (cpd35942): formula C6H6N2S, charge 0, mass 138.187; SMILES NC(=S)c1ccncc1; InChIKey KPIIGXWUNXGGCP-UHFFFAOYSA-N; synonyms isothionicotinamide; MetaCyc CPD-19996
5-methoxy-6-methylbenzimidazolyl cobamide (cpd35944): formula C72H100CoN18O18P, charge 0, mass 1595.595; SMILES COc1cc2c(cc1C)n1c[n+]2[Co-3]234([CH2][C@H]5O[C@@H](n6cnc7c(N)ncnc76)[C@H](O)[C@@H]5O)[N]5C6=C(C)C7=[N+]2C(=CC2=[N+]3C(=C(C)C3=[N+]4[C@@](C)([C@H]5[C@H](CC(N)=O)[C@@]6(C)CCC(=O)NC[C@@H](C)OP(=O)([O-])O[C@H]4[C@@H](O)[C@@H]1O[C@@H]4CO)[C@@](C)(CC(N)=O)[C@@H]3CCC(N)=O)[C@@](C)(CC(N)=O)[C@@H]2CCC(N)=O)C(C)(C)[C@@H]7CCC(N)=O; InChIKey ZZPRKQGPQSAXRO-CRNCEFDCSA-L; synonyms Coalpha-[alpha-(5-methoxy-6-methyl-benzimidazolyl)]-Cobeta-adenosylcobamide; MetaCyc CPD-20848; reaction: H2O + 5-methoxy-6-methylbenzimidazolyl cobamide 5'-phosphate <=> Phosphate + 5-methoxy-6-methylbenzimidazolyl cobamide (rxn45140)
alpha-D-galactosamine 6-phosphate (cpd35945): formula C6H13NO8P, charge -1, mass 258.144; SMILES [NH3+][C@@H]1[C@@H](O)[C@@H](O)[C@@H](COP(=O)([O-])[O-])O[C@@H]1O; InChIKey XHMJOUIAFHJHBW-DVKNGEFBSA-M; MetaCyc CPD-21483
2-bromoacrylate (cpd35946): formula C3H2BrO2, charge -1, mass 149.952; SMILES C=C(Br)C(=O)[O-]; InChIKey HMENQNSSJFLQOP-UHFFFAOYSA-M; synonyms 2-bromoacrylic acid; 2-bromoprop-2-enoic acid; alpha.-bromoacrylic acid; MetaCyc CPD-16018
thiomarinol A (cpd35948): formula C30H44N2O10S2, charge 0, mass 740.966; SMILES C/C(=C\C(=O)OCCCCCCCC(=O)Nc1c2sscc-2[nH]c1=O)[C@@H](O)[C@@H]1OC[C@H](CC2OC2[C@@H](C)[C@H](C)O)[C@@H](O)[C@H]1O; InChIKey QNMQCZAYEPJTRQ-DHZFOLDYSA-N; MetaCyc CPD-17950
desaturated 7beta-hydroxythalianol (cpd35949): formula C30H48O2, charge 0, mass 440.708; SMILES CC(C)=CCC/C(C)=C/C=C\[C@@H](C)[C@@]1(C)CCC2=C1[C@@H](O)C[C@H]1C(C)(C)[C@@H](O)CC[C@]21C; InChIKey TTYIMJVEUGPLAQ-DNRHUSGGSA-N; MetaCyc CPD-21323; reaction: O2 + Reduced flavin + 7beta-hydroxythalianol <=> 2 H2O + H+ + Flavin + desaturated 7beta-hydroxythalianol (rxn47902)